Organism: Homo sapiens

Regulation collected from pathway and interaction resources:
- WNT5A (Protein Wnt-5a) activates [this gene product] [CellPhoneDB, CellTalkDB, Cellinker, EMBRACE, Fantom5, ICELLNET, NetPath, Ramilowski2015, SIGNOR, SignaLink3, connectomeDB2020, iTALK, talklr; PMID 18287027, 22343533, 23151663, 26690702, 21481194, 23331499]
- MYC (Myc proto-oncogene protein) inhibits [this gene product] [SPIKE; PMID 17093053]
- PTN (Pleiotrophin) acts on [this gene product] [ICELLNET; PMID 36178190]
- WNT3A (Protein Wnt-3a) acts on [this gene product] [CellTalkDB; PMID 27709494]
- E2F4 (Transcription factor E2F4) regulates transcription of [this gene product] [HTRIdb; PMID 17531812]
- STAT3 (Signal transducer and activator of transcription 3) induces transcription of [this gene product] [ExTRI, IntAct, KEGG, NTNU.Curated, Pavlidis2021, TRRUST, DoRothEA confidence A; PMID 20686606]
- TRIM28 (Transcription intermediary factor 1-beta) regulates transcription of [this gene product] [PAZAR; PMID 17542650]
- hsa-miR-27b targets the mRNA of [this gene product] [miRTarBase; PMID 26576539]
- Binding partners, no direction known: IL17A [KEGG]; IL17F [KEGG]; IL22 [KEGG]; SMAD2 [KEGG]; TIFA [KEGG]

Intercellular roles and location: cell surface, extracellular, intracellular, plasma membrane, plasma membrane transmembrane, receptor, receptor regulator, transmembrane, transmembrane predicted
NetPath pathways: Wnt
SignaLink pathways: Receptor tyrosine kinase

Target: ROR1
Identifier: Q01973
Protein name: Inactive tyrosine-protein kinase transmembrane receptor ROR1